Abp1, Actin binding protein 1 (Drosophila melanogaster)

Lipid-related gene in the LIPID MAPS Proteome Database (LMP008897). Gene ID 39520. UniProt Q9VU84.

Synonyms: CG10083; Dmel\CG10083
Alternate names: Abp1-PA; CG10083-PA; Drebrin-like; actin binding protein 1
Map Location: 70B2-70B2
Function: Actin-binding adapter protein. Binds to F-actin but is not involved in actin polymerization, capping or bundling. Does not bind G-actin (By similarity). Does not seem to be involved in actin-based lamella protrusion during cell migration. {ECO:0000250, ECO:0000269 PubMed:12975351}.
Similarity: Belongs to the ABP1 family. {ECO:0000305}.
Similarity: Contains 1 ADF-H domain. {ECO:0000255 PROSITE- ProRule:PRU00599}.
Similarity: Contains 1 SH3 domain. {ECO:0000255 PROSITE- ProRule:PRU00192}.
Subcellular Location: Cytoplasm, cytoskeleton {ECO:0000250}.
Reactome pathways: Apoptosis; Apoptotic cleavage of cellular proteins; Apoptotic execution phase; Caspase-mediated cleavage of cytoskeletal proteins
GO function: actin binding (IC); actin filament binding (IDA); phosphatidylinositol-3,4,5-trisphosphate binding (IDA); phosphatidylinositol-4,5-bisphosphate binding (IDA); phosphatidylserine binding (IDA)
GO process: chaeta development (IMP)
GO component: cytoplasm (IEA); cytoskeleton (IDA)
Domains: ADF-H/Gelsolin-like domain; Actin-depolymerising factor homology domain; SH3_domain